Pathway figure: New diazo-containing natural products may reveal chemical and biosynthetic diversity
Paper: Chemical capture of diazo metabolites reveals biosynthetic hydrazone oxidation. Katarina Pfeifer, et al. bioRxiv. 2025 May 28;NA(NA). PMC12154687, F1

Caption: Discovery of new diazo-containing natural products may reveal chemical and biosynthetic diversity. A) Select diazo-containing natural products. B) Known diazo-forming enzymes perform diazotization or hydrazide condensation followed by non-enzymatic oxidation. Azaserine biosynthesis proceeds through enzymatic hydrazone formation, however, the hydrazone oxidoreductase has not yet been identified. C) Our genome mining efforts combined with previously reported efforts reveal 440 putative diazo-natural product-encoding biosynthetic gene clusters from diverse sources. As previous publications used enzymes from only four diazo-containing natural product biosynthetic pathways as queries, there are likely many additional diazo compound-encoding biosynthetic gene clusters that are not represented here
